Reaction: 14-methyl-hexa-decanoyl-ACP (MNXM1091620) [side 1] = 14-methyl-hexa-decanoyl-ACP (MNXM1091620) [side 2]
Mass and charge balanced. Transport between compartments.
Compounds:
- 14-methyl-hexa-decanoyl-ACP (MNXM1091620; biggM:14mhdACP)

The same reaction in each source database:
- BiGG: 14-methyl-hexa-decanoyl-ACP [model boundary] = 14-methyl-hexa-decanoyl-ACP [extracellular]

Names: 14-methyl-hexa-decanoyl-ACP exchange

Source identifiers: BiGG EX_14mhdACP_e
MetaNetX MNXR156295
